DasR regulon
Actinosynnema mirum DSM 43827, RegPrecise 3

Biological process: N-acetylglucosamine utilization
Effector: Glucosamine-6-phosphate
Regulator family: GntR/Others
Regulator locus tag: Amir_0404, Amir_5259
Regulog: DasR - Frankineae/Propionibacterineae/Pseudonocardiaceae
Regulator type: Transcription factor
Regulation mode: repressor
Size: 25 genes in 15 operons
Method: comparative genomics reconstruction; positions are relative to the first gene's start codon

Regulated operons:
Operon nagK2-nagA
  Site: CTTGGTATAGACCAAT at -63 (score 5.3)
  nagK2 (Amir_6923): Predicted N-acetylglucosamine kinase, glucokinase-like (EC 2.7.1.59)
  nagA (Amir_6924): N-acetylglucosamine-6-phosphate deacetylase (EC 3.5.1.25)
Operon dasR
  Site: AGTGGTGTAGACCAAT at -173 (score 5.6)
  dasR (Amir_0404): Transcriptional regulator of N-Acetylglucosamine utilization, GntR family
Operon dasA-dasB-dasC
  Site: ATTGGTCTACACCACT at -87 (score 5.6)
  dasA (Amir_0403): sugar transporter sugar binding protein
  dasB (Amir_0402): sugar transporter integral membrane protein
  dasC (Amir_0401): sugar transporter inner membrane protein
Operon chb
  Site: TATGGTCTAGACCGGC at -122 (score 4.7)
  chb (Amir_5107): Chitin binding protein
Operon chiC
  Sites: AGTGGTCTAGACCTTG at -80 (score 4.6); AGTGGTCTGAACCACA at -57 (score 4.9)
  chiC (Amir_6206): Chitinase (EC 3.2.1.14)
Operon nagT-nagU-nagV-hex
  Site: TCTGGTCTAGACCTAC at -100 (score 4.9)
  nagT (Amir_0446): N-Acetyl-D-glucosamine ABC transport system, sugar-binding protein
  nagU (Amir_0447): N-Acetyl-D-glucosamine ABC transport system, permease protein 1
  nagV (Amir_0448): N-Acetyl-D-glucosamine ABC transport system, permease protein 2
  hex (Amir_0449): Beta-hexosaminidase (EC 3.2.1.52)
Operon chb-Amir_5333
  Site: TATGGTCTAGACCAAG at -157 (score 5.1)
  chb (Amir_5334): Chitin binding protein
  Amir_5333: putative lipoprotein
Operon nagF-nagG
  Site: TCCGGTCTAGACCAGT at -126 (score 5.1)
  nagF (Amir_5258): PTS system N-acetylglucosamine-specific EIIB component
  nagG (Amir_5257): PTS system N-acetylglucosamine-specific EIIA component
Operon nagB2
  Site: ATTGGTCTAGACCTAA at -63 (score 5.3)
  nagB2 (Amir_0400): Glucosamine-6-phosphate deaminase [isomerizing], alternative (EC 3.5.99.6)
Operon chiA
  Site: ATTGGTCTAGTCCACT at -80 (score 5.4)
  chiA (Amir_1220): Chitinase A precursor (EC 3.2.1.14)
Operon glcI
  Site: AGAGGTCTAGTCCACC at -167 (score 4.6)
  glcI (Amir_4031): Glucan endo-1,3-beta-glucosidase
Operon glmS
  Site: ATTGGTCTACACCAAA at -91 (score 5.5)
  glmS (Amir_6558): Glucosamine--fructose-6-phosphate aminotransferase [isomerizing] (EC 2.6.1.16)
Operon COG3179
  Site: ACTGGTGTAGACCAAT at -75 (score 5.5)
  COG3179 (Amir_5336): Predicted chitinase
Operon hex
  Site: ATTGGTCCAGACCTTG at -41 (score 4.4)
  hex (Amir_1091): Beta-hexosaminidase (EC 3.2.1.52)
Operon dasR2-nagE-ptsH
  Site: ACTGGTCTAGACCGGA at -63 (score 5.1)
  dasR2 (Amir_5259): Transcriptional regulator of N-Acetylglucosamine utilization, GntR family
  nagE (Amir_5260): PTS system, N-acetylglucosamine-specific IIB component (EC 2.7.1.69) / PTS system, N-acetylglucosamine-specific IIC component (EC 2.7.1.69)
  ptsH (Amir_5261): Phosphotransferase system, phosphocarrier protein HPr
